ISL1 (ISL LIM homeobox 1)
Homo sapiens, CollecTRI2

Regulator class: DNA-binding transcription factor
Content: signed links from curated resources and from text mining of abstracts (ExTRI2); counts in brackets are statements of an increase or a decrease

Activated targets (79):
- CCL7 (C-C motif chemokine ligand 7): ExTRI2; PMID 24578274
- MYC (MYC proto-oncogene, bHLH transcription factor): ExTRI2, NTNU Curated (5 up, 0 down); PMID 21829621, 24845569, 27183908, 25070240
- FOXO1 (forkhead box O1): ExTRI2; PMID 28213137
- ZEB1 (zinc finger E-box binding homeobox 1): ExTRI2 (2 up, 0 down); PMID 30674889
- VSX1 (visual system homeobox 1): ExTRI2, GEREDB; PMID 18003851
- KDM6B (lysine demethylase 6B): ExTRI2; PMID 35100965
- FGF3 (fibroblast growth factor 3): ExTRI2; PMID 17607356
- AURKA (aurora kinase A): ExTRI2; PMID 34131100
- PPARA (peroxisome proliferator activated receptor alpha): ExTRI2, GEREDB (2 up, 0 down); PMID 17022998
- FGF8 (fibroblast growth factor 8): ExTRI2 (3 up, 0 down); PMID 24424161
- ATOH1 (atonal bHLH transcription factor 1): ExTRI2; PMID 25468937
- DLX1 (distal-less homeobox 1): ExTRI2; PMID 18706405
- RIT2 (Ras like without CAAX 2): ExTRI2, GOA; PMID 23805044
- FN1 (fibronectin 1): ExTRI2; PMID 26434918
- BMP4 (bone morphogenetic protein 4): ExTRI2 (2 up, 0 down); PMID 29126155, 23641053, 12900460
- FGF10 (fibroblast growth factor 10): ExTRI2, TRRUST, Pavlidis2021 (5 up, 1 down); PMID 22303449, 29126155, 22411555, 23093675, 37052590, 17607356
- CCND1 (cyclin D1): NTNU Curated (2 up, 0 down); PMID 21829621
- SEC14L4 (SEC14 like lipid binding 4): ExTRI2; PMID 22595886
- AR (androgen receptor): ExTRI2 (2 up, 0 down); PMID 34753990
- ARX (aristaless related homeobox): ExTRI2 (5 up, 0 down); PMID 21388963, 23193182, 23382704, 32149367
- AGRP (agouti related neuropeptide): ExTRI2; PMID 27578785
- SHH (sonic hedgehog signaling molecule): ExTRI2 (4 up, 1 down); PMID 37442233, 16687132, 35403434, 31558700, 22438573, 23213408
- REG3A (regenerating family member 3 alpha): GEREDB, NTNU Curated; PMID 18192873
- SLC2A10 (solute carrier family 2 member 10): ExTRI2, NTNU Curated; PMID 22595886
- CCK (cholecystokinin): ExTRI2; PMID 25214396
- IAPP (islet amyloid polypeptide): ExTRI2 (2 up, 0 down); PMID 8833653, 9514122
- NEUROG3 (neurogenin 3): ExTRI2; PMID 22595886
- IGFBP3 (insulin like growth factor binding protein 3): ExTRI2; PMID 29482621
- TBX3 (T-box transcription factor 3): ExTRI2; PMID 26193633, 16556916
- CCNB2 (cyclin B2): ExTRI2; PMID 27183908, 33962568
- CAPS2 (calcyphosine 2): ExTRI2; PMID 22595886
- GNRH1 (gonadotropin releasing hormone 1): ExTRI2; PMID 33192618
- TBX5 (T-box transcription factor 5): ExTRI2; PMID 24147056
- PNMT (phenylethanolamine N-methyltransferase): ExTRI2; PMID 23648511
- NEUROD1 (neuronal differentiation 1): GEREDB; PMID 19619559
- FGF20 (fibroblast growth factor 20): ExTRI2; PMID 17607356
- MAFA (MAF bZIP transcription factor A): ExTRI2; PMID 23193182, 26495868, 21099304, 34968409, 8089786, 37536498, 19502415, 27385158 and 1 more
- SLIT2 (slit guidance ligand 2): ExTRI2 (2 up, 0 down); PMID 27819291
- GIP (gastric inhibitory polypeptide): ExTRI2 (5 up, 0 down); PMID 15486225, 12686473, 18343025, 25214396
- GATA4 (GATA binding protein 4): ExTRI2 (6 up, 0 down); PMID 28447752, 36112854, 24604334, 24147056, 32019948, 18775691
- FSHB (follicle stimulating hormone subunit beta): ExTRI2, GEREDB (8 up, 0 down); PMID 20702576
- FGF16 (fibroblast growth factor 16): ExTRI2; PMID 17607356
- KAT2A (lysine acetyltransferase 2A): ExTRI2; PMID 28447752
- RUNX1 (RUNX family transcription factor 1): ExTRI2 (2 up, 0 down); PMID 18849985, 26418744
- CHGA (chromogranin A): ExTRI2; PMID 23648511
- NKX2-5 (NK2 homeobox 5): ExTRI2, NTNU Curated (10 up, 0 down); PMID 15843409, 36112854, 24604334, 28436940, 32019948, 28447752
- HNF1A (HNF1 homeobox A): ExTRI2, GEREDB, NTNU Curated (5 up, 0 down); PMID 17022998, 21193557
- TAC1 (tachykinin precursor 1): ExTRI2; PMID 24351932
- GPHA2 (glycoprotein hormone subunit alpha 2): ExTRI2 (3 up, 0 down); PMID 17363077
- NTRK1 (neurotrophic receptor tyrosine kinase 1): ExTRI2; PMID 18849985
- PLXND1 (plexin D1): ExTRI2; PMID 24351932
- ARHGAP36 (Rho GTPase activating protein 36): ExTRI2; PMID 31305241
- INHBA (inhibin subunit beta A): ExTRI2 (2 up, 0 down); PMID 36190571
- REG1B (regenerating family member 1 beta): ExTRI2; PMID 18192873
- SST (somatostatin): ExTRI2 (6 up, 0 down); PMID 1352885, 14664703, 24843545, 21153208, 25214396
- IL1B (interleukin 1 beta): ExTRI2; PMID 20062933
- SLC35D3 (solute carrier family 35 member D3): ExTRI2; PMID 24351932
- GLI1 (GLI family zinc finger 1): ExTRI2; PMID 35403434
- LYVE1 (lymphatic vessel endothelial hyaluronan receptor 1): ExTRI2; PMID 31112709
- PLAG1 (PLAG1 zinc finger): ExTRI2; PMID 34753990
- CCNB1 (cyclin B1): ExTRI2; PMID 27183908, 33962568
- GNRHR (gonadotropin releasing hormone receptor): ExTRI2, TFactS (2 up, 0 down); PMID 16613990, 23211524
- GCG (glucagon): ExTRI2, TRRUST, NTNU Curated (4 up, 0 down); PMID 21824252, 14765989, 14664703, 11978668, 25214396
- PDYN (prodynorphin): ExTRI2; PMID 24351932
- INS (insulin): ExTRI2, NTNU Curated (12 up, 0 down); PMID 19619559, 7789634, 16321656, 28000708, 26994512, 28073828, 7912209, 1352292
- AFM (afamin): ExTRI2; PMID 22595886
- SNAI1 (snail family transcriptional repressor 1): ExTRI2 (2 up, 0 down); PMID 35100965
- VEGFA (vascular endothelial growth factor A): ExTRI2 (4 up, 0 down); PMID 27994436, 33754392, 20062933
- TBX2 (T-box transcription factor 2): ExTRI2; PMID 16556916
- PBX1 (PBX homeobox 1): ExTRI2; PMID 23054727
- MEF2C (myocyte enhancer factor 2C): ExTRI2, TRRUST, NTNU Curated, Pavlidis2021 (10 up, 0 down); PMID 23152444, 15843409, 15253934, 32771629, 27105846, 22343712, 24147056, 26321200 and 3 more
- P2RX7 (purinergic receptor P2X 7): ExTRI2; PMID 22595886
- MSX1 (msh homeobox 1): ExTRI2; PMID 12900460
- BHLHE23 (basic helix-loop-helix family member e23): ExTRI2, GEREDB; PMID 18003851, 24572572
- POU4F2 (POU class 4 homeobox 2): ExTRI2, GEREDB; PMID 18460603
- CCBE1 (collagen and calcium binding EGF domains 1): ExTRI2; PMID 30281646
- POMC (proopiomelanocortin): ExTRI2 (4 up, 0 down); PMID 32180559, 25825735, 7207671
- PAX2 (paired box 2): ExTRI2; PMID 33925933
- KCNJ11 (potassium inwardly rectifying channel subfamily J member 11): ExTRI2, GEREDB (4 up, 0 down); PMID 15528203

Repressed targets (26):
- AKT1 (AKT serine/threonine kinase 1): ExTRI2; PMID 30226569
- DYNC1H1 (dynein cytoplasmic 1 heavy chain 1): ExTRI2; PMID 36218033
- PPARG (peroxisome proliferator activated receptor gamma): ExTRI2 (1 up, 1 down); PMID 25047837
- BARX1 (BARX homeobox 1): ExTRI2, GEREDB; PMID 12900460
- ADORA2A (adenosine A2a receptor): ExTRI2; PMID 24351932
- BCL2 (BCL2 apoptosis regulator): ExTRI2 (0 up, 2 down); PMID 30226569, 30341898
- GSK3B (glycogen synthase kinase 3 beta): ExTRI2; PMID 30341898
- CDKN1A (cyclin dependent kinase inhibitor 1A): ExTRI2; PMID 30867811
- NKX2-2 (NK2 homeobox 2): GEREDB; PMID 15582776
- INSM1 (INSM transcriptional repressor 1): ExTRI2; PMID 23648511
- DNMT1 (DNA methyltransferase 1): ExTRI2; PMID 28447752
- CTNNB1 (catenin beta 1): ExTRI2; PMID 30341898
- LHX1 (LIM homeobox 1): NTNU Curated; PMID 19361492
- GLP1R (glucagon like peptide 1 receptor): ExTRI2 (1 up, 1 down); PMID 23193182, 26495868, 37536498, 29678908, 8089786
- HIF1A (hypoxia inducible factor 1 subunit alpha): ExTRI2; PMID 31196952
- SLC2A2 (solute carrier family 2 member 2): ExTRI2; PMID 25028525, 34968409, 29678908, 9625357
- TGFB1 (transforming growth factor beta 1): ExTRI2; PMID 35875336
- WNT1 (Wnt family member 1): ExTRI2; PMID 30341898
- BMPR1A (bone morphogenetic protein receptor type 1A): ExTRI2; PMID 16556916
- ISL1 (ISL LIM homeobox 1): NTNU Curated; PMID 22771034
- BAX (BCL2 associated X, apoptosis regulator): ExTRI2 (0 up, 2 down); PMID 30226569, 30341898
- FOXA2 (forkhead box A2): ExTRI2; PMID 15528203
- DRD2 (dopamine receptor D2): ExTRI2 (0 up, 2 down); PMID 24351932
- EPAS1 (endothelial PAS domain protein 1): ExTRI2; PMID 30867811
- TFAP2A (transcription factor AP-2 alpha): ExTRI2; PMID 25047837
- GPR6 (G protein-coupled receptor 6): ExTRI2; PMID 24351932

Targets with no sign in the literature, given a positive sign by the database's default rules (30):
- ZNF532 (zinc finger protein 532): ExTRI2; PMID 34819838
- MYOCD (myocardin): ExTRI2; PMID 27105846
- ANK2 (ankyrin 2): ExTRI2; PMID 26193633
- LHX3 (LIM homeobox 3): ExTRI2; PMID 22194342
- IGDCC3 (immunoglobulin superfamily DCC subclass member 3): ExTRI2; PMID 9507132
- NRCAM (neuronal cell adhesion molecule): ExTRI2; PMID 9507132
- TAMALIN (trafficking regulator and scaffold protein tamalin): ExTRI2; PMID 10906467
- PAX4 (paired box 4): ExTRI2; PMID 15161765
- TUB (TUB bipartite transcription factor): ExTRI2; PMID 34819838
- ESR1 (estrogen receptor 1): ExTRI2; PMID 11043578
- GTF2IRD1 (GTF2I repeat domain containing 1): ExTRI2; PMID 10906467
- CFL1 (cofilin 1): ExTRI2; PMID 23841590
- ASCL1 (achaete-scute family bHLH transcription factor 1): ExTRI2; PMID 31819055
- LIN28B (lin-28 RNA binding posttranscriptional regulator B): ExTRI2; PMID 30867811
- LEP (leptin): ExTRI2; PMID 10334320
- LMO1 (LIM domain only 1): ExTRI2; PMID 30867811
- GRN (granulin precursor): ExTRI2; PMID 18460603
- EN1 (engrailed homeobox 1): ExTRI2; PMID 8565076
- PDX1 (pancreatic and duodenal homeobox 1): ExTRI2; PMID 25028525, 34968409
- NEUROD4 (neuronal differentiation 4): ExTRI2; PMID 21734270
- NR2F1 (nuclear receptor subfamily 2 group F member 1): ExTRI2; PMID 29337667
- NFIA (nuclear factor I A): ExTRI2; PMID 28892058
- ATOH7 (atonal bHLH transcription factor 7): GEREDB; PMID 18460603
- LMO7 (LIM domain 7): ExTRI2; PMID 30586711
- ACSM1 (acyl-CoA synthetase medium chain family member 1): ExTRI2; PMID 37442233
- TEC (tec protein tyrosine kinase): ExTRI2; PMID 22087235
- CXCL12 (C-X-C motif chemokine ligand 12): ExTRI2; PMID 36196625
- WNT5A (Wnt family member 5A): ExTRI2; PMID 29126155
- HAND2 (heart and neural crest derivatives expressed 2): ExTRI2; PMID 26321200, 22438573
- BACH2 (BACH transcriptional regulator 2): ExTRI2; PMID 28213137
